Signal peptidase complex, SEC11A variant
Type: complex
Organism: Homo sapiens
Identifier: SIGNOR-C582
Members: SEC11A, SPCS1, SPCS3, SPCS2

Curated causal relations that act on it:
- SEC11A (Signal peptidase complex catalytic subunit SEC11A) is a component of Signal peptidase complex, SEC11A variant (complex).
  Evidence (PMID 34388369; Homo sapiens): The human SPC comprises the accessory proteins SPC12 (SPCS1), SPC22/23 (SPCS3), and SPC25 (SPCS2) and the two proteolytic subunits SEC11A (SPC18) and SEC11C (SPC21). The signal peptidase complex (SPC) is an essential membrane complex in the endoplasmic reticulum (ER), where it removes signal peptides (SPs) from a large variety of secretory pre-proteins with exquisite specificity.
- SPCS1 (Signal peptidase complex subunit 1) is a component of Signal peptidase complex, SEC11A variant (complex).
  Evidence (PMID 34388369; Homo sapiens): The human SPC comprises the accessory proteins SPC12 (SPCS1), SPC22/23 (SPCS3), and SPC25 (SPCS2) and the two proteolytic subunits SEC11A (SPC18) and SEC11C (SPC21). The signal peptidase complex (SPC) is an essential membrane complex in the endoplasmic reticulum (ER), where it removes signal peptides (SPs) from a large variety of secretory pre-proteins with exquisite specificity.
- SPCS2 (Signal peptidase complex subunit 2) is a component of Signal peptidase complex, SEC11A variant (complex).
  Evidence (PMID 34388369; Homo sapiens): The human SPC comprises the accessory proteins SPC12 (SPCS1), SPC22/23 (SPCS3), and SPC25 (SPCS2) and the two proteolytic subunits SEC11A (SPC18) and SEC11C (SPC21). The signal peptidase complex (SPC) is an essential membrane complex in the endoplasmic reticulum (ER), where it removes signal peptides (SPs) from a large variety of secretory pre-proteins with exquisite specificity.
- SPCS3 (Signal peptidase complex subunit 3) is a component of Signal peptidase complex, SEC11A variant (complex).
  Evidence (PMID 34388369; Homo sapiens): The human SPC comprises the accessory proteins SPC12 (SPCS1), SPC22/23 (SPCS3), and SPC25 (SPCS2) and the two proteolytic subunits SEC11A (SPC18) and SEC11C (SPC21). The signal peptidase complex (SPC) is an essential membrane complex in the endoplasmic reticulum (ER), where it removes signal peptides (SPs) from a large variety of secretory pre-proteins with exquisite specificity.